MNXR177463: RXN-9320.c

Reaction: harmol + Methylated-methyl-acceptors = harmine + a demethylated methyl acceptor
Not balanced or not checked.
Compounds:
- harmol (MNXM11748; chebi:192558), C12H10N2O, charge 0, SMILES CC1=C2NC3=C(C=CC(O)=C3)C2=CC=N1
- Methylated-methyl-acceptors (MNXM730257; seedM:cpd27518), CH3*, charge 0, SMILES [*]C([H])([H])[H]
- harmine (MNXM7410; chebi:28121), C13H12N2O, charge 0, SMILES COC1=CC2=C(C=C1)C1=CC=NC(C)=C1N2
- a demethylated methyl acceptor (MNXM96057; metacycM:Demethylated-methyl-acceptors), H4*, charge 0, SMILES [H][*]([H])([H])[H]

The same reaction in each source database:
- ModelSEED rxn25502 (RXN-9320.c): harmol + Methylated-methyl-acceptors = Harmine + Demethylated-methyl-acceptors
